One subsystem of iUMNK88_1353, a genome-scale metabolic model of Escherichia coli UMNK88: 47 reactions and 24 genes.

- 1,4-alpha-D-glucan [extracellular space] -> 1,4-alpha-D-glucan [periplasm]. 1,4-alpha-D-glucan transport via diffusion (extracellular to periplasm) irreversible (EC 2.4.1.161), encoded by UMNK88_4890. MetaNetX MNXR94694.
- N-Acetylneuraminate [extracellular space] <-> N-Acetylneuraminate [periplasm]. N-acetylneuraminate transport via diffusion (extracellular to periplasm), encoded by UMNK88_1082 or UMNK88_2764. Rhea 28994, 28993; MetaNetX MNXR95292.
- Aerobactin minus Fe3 [periplasm] + H+ [periplasm] -> Aerobactin minus Fe3 [extracellular space] + H+ [cytosol]. Aerobactin secretion (to extracellular), no gene assigned. MetaNetX MNXR95929.
- Aerobactin [extracellular space] + H+ [periplasm] -> Aerobactin [periplasm] + H+ [cytosol]. Aerobactin transport via ton system (extracellular), no gene assigned. MetaNetX MNXR95930.
- Adenosine [extracellular space] <-> Adenosine [periplasm]. Adenosine transport via diffusion (extracellular to periplasm), encoded by UMNK88_461. MetaNetX MNXR95460.
- Chloramphenicol [periplasm] + H+ [periplasm] -> Chloramphenicol [extracellular space] + H+ [cytosol]. Chloramphenicol transport via TolC system, encoded by acrA and bpeB and UMNK88_3788. MetaNetX MNXR96809.
- Coprogen [extracellular space] + H+ [periplasm] -> Coprogen [periplasm] + H+ [cytosol]. Coprogen transport via ton system (extracellular), encoded by UMNK88_1372 and (UMNK88_1582 and exbD and exbB). MetaNetX MNXR96875.
- Cu+ [cytosol] + H+ [extracellular space] -> Cu+ [extracellular space] + H+ [cytosol]. Copper transport out via proton antiport, encoded by cusC and cusF and cusB and cusA. MetaNetX MNXR96953.
- Deoxycytidine [extracellular space] <-> Deoxycytidine [periplasm]. Deoxycytidine transport via diffusion (extracellular to periplasm), encoded by UMNK88_461. MetaNetX MNXR97208.
- Deoxyadenosine [extracellular space] <-> Deoxyadenosine [periplasm]. Deoxyadenosine transport via diffusion (extracellular to periplasm), encoded by UMNK88_461. MetaNetX MNXR97081.
- Dodecanoate (n-C12:0) [extracellular space] -> Dodecanoate (n-C12:0) [periplasm]. Fatty acid (dodecanoate) transport via facilitated irreversible diffusion (extracellular to periplasm), encoded by UMNK88_2896. MetaNetX MNXR97211.
- Doxorubicin [periplasm] + H+ [periplasm] -> Doxorubicin [extracellular space] + H+ [cytosol]. Doxorubicin transport via TolC system, encoded by acrA and bpeB and UMNK88_3788. MetaNetX MNXR97761.
- Deoxyuridine [extracellular space] <-> Deoxyuridine [periplasm]. Deoxyuridine transport via diffusion (extracellular to periplasm), encoded by UMNK88_461. MetaNetX MNXR97819.
- Fe(III)dicitrate [extracellular space] + H+ [periplasm] -> Fe(III)dicitrate [periplasm] + H+ [cytosol]. Ferric-dicitrate transport via ton system (extracellular), encoded by UMNK88_5230 and (UMNK88_1582 and exbD and exbB). MetaNetX MNXR99509.
- Ferric 2,3-dihydroxybenzoylserine [extracellular space] + H+ [periplasm] -> Ferric 2,3-dihydroxybenzoylserine [periplasm] + H+ [cytosol]. Ferric 2,3-dihydroxybenzoylserine transport via ton system (extracellular), encoded by (UMNK88_845 and (UMNK88_1582 and exbD and exbB)) or (UMNK88_2700 and (UMNK88_1582 and exbD and exbB)). MetaNetX MNXR99512.
- Fe(III)hydroxamate [extracellular space] + H+ [periplasm] -> Fe(III)hydroxamate [periplasm] + H+ [cytosol]. Fe(III)hydroxamine transport via ton system (extracellular), encoded by UMNK88_154 and (UMNK88_1582 and exbD and exbB). MetaNetX MNXR99521.
- Ferrichrome [extracellular space] + H+ [periplasm] -> Ferrichrome [periplasm] + H+ [cytosol]. Ferrichrome transport via ton system (extracellular), encoded by UMNK88_154 and (UMNK88_1582 and exbD and exbB). MetaNetX MNXR99537.
- Fe-enterobactin [extracellular space] + H+ [periplasm] -> Fe-enterobactin [periplasm] + H+ [cytosol]. Fe-enterobactin transport via ton system (extracellular), encoded by fepA and (UMNK88_1582 and exbD and exbB). MetaNetX MNXR99549.
- Generic ferrioxamine-Fe-III [extracellular space] + H+ [periplasm] -> Generic ferrioxamine-Fe-III [periplasm] + H+ [cytosol]. Ferroxamine transport via ton system (extracellular), encoded by UMNK88_154 and (UMNK88_1582 and exbD and exbB). MetaNetX MNXR143102.
- Fusidic acid [periplasm] + H+ [periplasm] -> Fusidic acid [extracellular space] + H+ [cytosol]. Fusidic acid transport via TolC system, encoded by acrA and bpeB and UMNK88_3788. MetaNetX MNXR99718.
- D-Glucose [extracellular space] -> D-Glucose [periplasm]. Glucose transport via diffusion (extracellular to periplasm), encoded by UMNK88_4890. MetaNetX MNXR100188.
- Guanine [extracellular space] <-> Guanine [periplasm]. Guanine transport via diffusion (extracellular to periplasm), encoded by UMNK88_461. MetaNetX MNXR100465.
- Hexadecanoate (n-C16:0) [extracellular space] -> Hexadecanoate (n-C16:0) [periplasm]. Hexadecanoate transport via facilitated irreversible diffusion (extracellular to periplasm), encoded by UMNK88_2896. Rhea 45257, 45256; MetaNetX MNXR99101.
- Hexadecenoate (n-C16:1) [extracellular space] -> Hexadecenoate (n-C16:1) [periplasm]. Hexadecenoate transport via facilitated irreversible diffusion (extracellular to periplasm), encoded by UMNK88_2896. MetaNetX MNXR99102.
- Inosine [extracellular space] <-> Inosine [periplasm]. Inosine transport via diffusion (extracellular to periplasm), encoded by UMNK88_461. MetaNetX MNXR100849.
- Maltohexaose [extracellular space] -> Maltohexaose [periplasm]. Maltohexaose transport via diffusion (extracellular to periplasm) irreversible, encoded by UMNK88_4890. MetaNetX MNXR101354.
- Maltopentaose [extracellular space] -> Maltopentaose [periplasm]. MaltopentaoseMaltotriose transport via diffusion (extracellular to periplasm) irreversible, encoded by UMNK88_4890. MetaNetX MNXR101356.
- Maltotriose [extracellular space] -> Maltotriose [periplasm]. Maltotriose transport via diffusion (extracellular to periplasm) irreversible, encoded by UMNK88_4890. MetaNetX MNXR101359.
- Maltotetraose [extracellular space] -> Maltotetraose [periplasm]. MaltotetraoseMaltotriose transport via diffusion (extracellular to periplasm) irreversible, encoded by UMNK88_4890. MetaNetX MNXR101361.
- Maltose [extracellular space] -> Maltose [periplasm]. MaltoseMaltotriose transport via diffusion (extracellular to periplasm) irreversible, encoded by UMNK88_4890. Rhea 33173, 33172; MetaNetX MNXR101364.
- H+ [periplasm] + Minocycline [periplasm] -> H+ [cytosol] + Minocycline [extracellular space]. Minocycline transport via TolC system, encoded by acrA and bpeB and UMNK88_3788. MetaNetX MNXR101583.
- Myo-Inositol hexakisphosphate [extracellular space] -> Myo-Inositol hexakisphosphate [periplasm]. Myo-inositol phosphate transport via diffusion (extracellular to periplasm), no gene assigned. MetaNetX MNXR101585.
- Octadecanoate (n-C18:0) [extracellular space] -> Octadecanoate (n-C18:0) [periplasm]. Octadecanoate transport via facilitated irreversible diffusion (extracellular to periplasm), encoded by UMNK88_2896. Rhea 39807, 39808; MetaNetX MNXR99109.
- Octadecenoate (n-C18:1) [extracellular space] -> Octadecenoate (n-C18:1) [periplasm]. Octadecenoate (n-C18:1) transport via facilitated irreversible diffusion (extracellular to periplasm), encoded by UMNK88_2896. Rhea 33658, 33655; MetaNetX MNXR99110.
- Protoheme [periplasm] -> Protoheme [extracellular space]. Protoheme transport irreversible out via diffusion (periplasm to extracellular), no gene assigned. MetaNetX MNXR102625.
- Tetradecanoate (n-C14:0) [extracellular space] -> Tetradecanoate (n-C14:0) [periplasm]. Tetradecanoate transport via facilitated irreversible diffusion (extracellular to periplasm), encoded by UMNK88_2896. MetaNetX MNXR99092.
- Tetradecenoate (n-C14:1) [extracellular space] -> Tetradecenoate (n-C14:1) [periplasm]. Tetradecenoate transport via facilitated irreversible diffusion (extracellular to periplasm), encoded by UMNK88_2896. MetaNetX MNXR99096.
- H+ [periplasm] + Tetracycline [periplasm] -> H+ [cytosol] + Tetracycline [extracellular space]. Tetracycline transport via TolC system, encoded by acrA and bpeB and UMNK88_3788. MetaNetX MNXR104977.
- Uridine [extracellular space] <-> Uridine [periplasm]. Uridine transport via diffusion (extracellular to periplasm), encoded by UMNK88_461. MetaNetX MNXR105165.
- Adenosylcobalamin [extracellular space] + H+ [periplasm] -> Adenosylcobalamin [periplasm] + H+ [cytosol]. Adenosylcobalimin transport via ton system (extermal), encoded by btuB and exbB and UMNK88_1582 and exbD. MetaNetX MNXR95472.
- Cob(I)alamin [extracellular space] + H+ [periplasm] -> Cob(I)alamin [periplasm] + H+ [cytosol]. Cob(1)alamin transport via ton system (extermal), encoded by btuB and exbB and UMNK88_1582 and exbD. MetaNetX MNXR96472.
- Cobinamide [extracellular space] + H+ [periplasm] -> Cobinamide [periplasm] + H+ [cytosol]. Cobinamide transport via ton system (extermal), encoded by btuB and exbB and UMNK88_1582 and exbD. MetaNetX MNXR96468.
- 4-Hydroxyphenylacetate [extracellular space] <-> 4-Hydroxyphenylacetate [periplasm]. 4-hydroxyphenylacetate transport via diffusion (extracellular to periplasm), encoded by UMNK88_275 or UMNK88_1082 or UMNK88_1782 or UMNK88_2764. MetaNetX MNXR95054.
- Novobiocin [extracellular space] <-> Novobiocin [periplasm]. Novobiocin transport via diffusion (extracellular to periplasm), spontaneous (no gene). Rhea 35178, 35176; MetaNetX MNXR102008.
- H+ [periplasm] + Novobiocin [periplasm] -> H+ [cytosol] + Novobiocin [extracellular space]. Novobiocin transport via TolC system, encoded by acrA and bpeB and UMNK88_3788. MetaNetX MNXR102009.
- Rifampin [extracellular space] <-> Rifampin [periplasm]. Rifampin transport via diffusion (extracellular to periplasm), spontaneous (no gene). Rhea 35234, 35231; MetaNetX MNXR104014.
- H+ [periplasm] + Rifampin [periplasm] -> H+ [cytosol] + Rifampin [extracellular space]. Rifampin transport via TolC system, encoded by acrA and bpeB and UMNK88_3788. MetaNetX MNXR104015.

Subsystem: Transport, Outer Membrane